A KEGG ortholog group

[Pathways]
  Rap1 signaling pathway (map04015)
  Apelin signaling pathway (map04371)
  Hippo signaling pathway (map04390)
  Cell adhesion molecules (map04514)
  IgSF CAM signaling (map04517)
  Integrin signaling (map04518)
  Cadherin signaling (map04519)
  Adherens junction (map04520)
  Bacterial invasion of epithelial cells (map05100)
  Pathways in cancer (map05200)
  Endometrial cancer (map05213)
  Thyroid cancer (map05216)
  Melanoma (map05218)
  Bladder cancer (map05219)
  Gastric cancer (map05226)

[Diseases]
  Gastric cancer (H00018)
  Penile cancer (H00025)
  Endometrial cancer (H00026)
  Ovarian cancer (H00027)
  Thyroid cancer (H00032)
  Nasopharyngeal cancer (H00054)
  Blepharocheilodontic syndrome (H02474)

[Functional classification]
  KEGG Orthology (KO) > Brite Hierarchies > Protein families: genetic information processing > Chromosome and associated proteins
  KEGG Orthology (KO) > Brite Hierarchies > Protein families: signaling and cellular processes > Cell adhesion molecules
  KEGG Orthology (KO) > Brite Hierarchies > Protein families: signaling and cellular processes > CD molecules
  Chromosome and associated proteins > Eukaryotic type > Centrosome formation proteins > Other centrosome associated proteins
  Cell adhesion molecules > Cadherins > Major cadherins
  CD molecules > Proteins

Name of this ortholog: cadherin 1, type 1, E-cadherin
KEGG ortholog K05689
Symbol: CDH1, CDHE, CD324

[Genes in model organisms]
  Homo sapiens (human): CDH1
  Mus musculus (house mouse): Cdh1
  Rattus norvegicus (rat): Cdh1
  Danio rerio (zebrafish): cdh1, cdh31

[References]
  Bussemakers MJ et al. Molecular cloning and characterization of the human E-cadherin cDNA. Mol Biol Rep 17:123-8 (1993) PMID:8459805
  Agiostratidou G et al. The cytoplasmic sequence of E-cadherin promotes non-amyloidogenic degradation of A beta precursors. J Neurochem 96:1182-8 (2006) doi:10.1111/j.1471-4159.2005.03616.x
